MNXR163459: aromatic aldoxime N-monooxygenase

Reaction: 1-aci-nitro-2-(1H-indol-3-yl)ethane (MNXM1107463) + [Oxidized NADPH---hemoprotein reductase] (MNXM729103) + H2O (WATER) = (E)-(indol-3-yl)acetaldehyde oxime (MNXM1364301) + [Reduced NADPH---hemoprotein reductase] (MNXM728239) + O2 (MNXM735438)
Not balanced or not checked.
EC numbers: 1.14.14.45 (aromatic aldoxime N-monooxygenase)

The same reaction in each source database:
- KEGG R11735: Indole-3-acetaldehyde oxime + [Reduced NADPH---hemoprotein reductase] + Oxygen <=> Indole-3-acetaldoxime N-oxide + [Oxidized NADPH---hemoprotein reductase] + H2O
